Organism: Homo sapiens
Source: UniProt tissue, tissue

Members (3):
- ERVMER34-1, PUM2, TRIM33

Category: Stem cells